Class: catalytic receptor

Members:
- neurotrophic receptor tyrosine kinase 1: NTRK1 (neurotrophic receptor tyrosine kinase 1)
- neurotrophic receptor tyrosine kinase 2: NTRK2 (neurotrophic receptor tyrosine kinase 2)
- neurotrophic receptor tyrosine kinase 3: NTRK3 (neurotrophic receptor tyrosine kinase 3)

Target family: Type VII RTKs: Neurotrophin receptor/Trk family